Relations of Homo sapiens ADCK1 in Comparative Toxicogenomics Database, through Pathway Commons

ADCK1 is affected by all-trans-retinoic acid [PMID 33167477]; aristolochic acid A [PMID 33212167]; doxorubicin [PMID 29803840]; hydrogen peroxide [PMID 20044591]; valproic acid [PMID 29154799].